Pathway figure: DNA methylation changes in the pathogenesis of HD and the cellular impact of toxic huntingtin protein variants
Paper: Traversing the epigenetic landscape: DNA methylation from retina to brain in development and disease. Chunxiu Xu, et al. Front Cell Neurosci. 2024;18(NA). PMC11637887, F7
Automatic matches of the figure's words to Homo sapiens gene names (unchecked): APEX1, BRCA1, RPA1, RPA3, BDNF, NANOG, SOX2, MSN

Caption: The role of DNA methylation changes in the pathogenesis of HD and the cellular impact of toxic huntingtin protein variants. (A) Production of toxic huntingtin protein variants. The huntingtin gene generates various toxic protein variants through multiple pathways, including RNA hairpins, abnormal repeat-associated non-ATG (RAN) translation protein products, amino-terminal huntingtin protein exon 1 protein fragment, and small fragments from full-length mutant huntingtin (mHTT). These fragments aggregate to form large inclusions in the cytoplasm and nucleus, contributing to cellular toxicity. (B) Cellular impact of toxic mHTT fragments. Nucleus: Toxic mHTT fragments disrupt nuclear processes, leading to transcriptional dysregulation and impaired DNA repair mechanisms. Factors such as DNA methylation changes, aging, and environmental influences exacerbate these effects, resulting in dysregulated transcription of important genes, including those involved in DNA repair. Mitochondria: mHTT fragments cause mitochondrial dysfunction, characterized by decreased ATP production, impaired mitochondrial protein import, autophagy damage, and increased oxidative stress, which contribute to metabolic dysfunction. Synapse: Toxic mHTT fragments affect synaptic function, leading to abnormal synaptic transmission, neuronal death, and decreased brain-derived neurotrophic factor (BDNF) levels. This results in altered synaptic plasticity, dysregulated neurotransmitter release, and neuronal dysfunction, ultimately progressing to cell death. Interventions with 5-AzaC, 5-Fluoro-2′-deoxycytidine (FdCyd), and decitabine have been shown to reverse transcriptional dysregulation and synaptic dysfunction, highlighting potential therapeutic strategies
